# hsa-miR-3198

Organism: Mus musculus
Source: miRTarBase
Content: experimentally tested microRNA to target interactions; genes are those of the organism named

Weak evidence from HITS-CLIP聽, PMID 24038734 (1):
- Ang (angiogenin, ribonuclease, RNase A family, 5)
